PCYT1B: pathway-derived functional interactions
Reactome functional interaction network. Organism: Homo sapiens.

PCYT1B is acted on by [expression control] CEBPB.